# CHEK2

Organism: Mus musculus
Source: iPTMnet
Note: the organism is that of the substrates

Substrates (phosphorylation sites) (1):
- Ttc5 (tetratricopeptide repeat domain 5): S221 (UniProt); PMID 18833288
